Pathway figure: Simplified pathways of ammonia metabolism and treatment
Paper: Emergency Management of Intoxication‐Type Inherited Metabolic Disorders. J. Dexter Tarr, et al. J Inherit Metab Dis. 2025 Feb 14;48(2). PMC11828970, F2
Text mining of the figure suggests these Homo sapiens genes: NAGS, CPS1, ORC1, OTC, ASL

Caption: Simplified pathways of ammonia metabolism and treatment. Chemicals in green are involved in emergency treatment that is discussed in this article. Chemicals in yellow are used for the treatment of some conditions but not in emergencies and not discussed here. *Carglumic acid is a therapeutic analogue of N‐acetylglutamate. †Benzoate binds to and removes glycine. ‡Phenylacetate binds to and removes glutamine. §CPS1 is upregulated by CMP‐CPS‐001 (see text). ‖These amino acids are given to treat various disorders. ARG, arginase; ASL, argininosuccinate lyase; ASS, argininosuccinate synthetase; CPS1, carbamoyl‐phosphate synthetase 1; HCO3 −, bicarbonate; NAGS, N‐acetylglutamate synthase; ORC1 ornithine/citrulline antiporter; NH4 +, ammonia; OTC, ornithine transcarbamylase
